MNXR207060: reaction in the MetaNetX namespace

Reaction: Tyr-194 of apo-glycogenin protein (primer for glycogen synthesis) [side 1] = Tyr-194 of apo-glycogenin protein (primer for glycogen synthesis) [side 2]
Mass and charge balanced. Transport between compartments.
Compounds:
- Tyr-194 of apo-glycogenin protein (primer for glycogen synthesis) (MNXM1563876; vmhM:Tyr_ggn), C10H10N2O3*2, charge 0, SMILES [*]NC(=O)[C@H](CC1=CC=C(O)C=C1)NC([*])=O

The same reaction in each source database:
- VMH TYR_GGNtex: Tyr-194 of apo-glycogenin protein (primer for glycogen synthesis) [extracellular] => Tyr-194 of apo-glycogenin protein (primer for glycogen synthesis) [periplasm]
